Pathway figure: Molecular Cloning, Heterologous Expression, and Functional Characterization of an NADPH-Cytochrome P450 Reductase Gene from Camptotheca acuminata, a Camptothecin-Producing Plant
Paper: Molecular Cloning, Heterologous Expression, and Functional Characterization of an NADPH-Cytochrome P450 Reductase Gene from Camptotheca acuminata, a Camptothecin-Producing Plant. Xixing Qu, et al. PLoS One. 2015;10(8):e0135397. PMC4529168, F1

Caption: The terpenoid precursor secologanin was biosynthesized from MVA and / or MEP pathway through more than five steps of enzymatic oxidation. The amine precursor tryptamine was originated from shikimate pathway to tryptophan and followed by decarboxylation reaction. More than five cytochrome P450 enzymes were predicted to be involved in the conversion from strictosidine to CAM. The possible cytochrome P450 enzymes were highlighted in bold and its reduction partner CPR was in red. The other enzymes involved in the biosynthesis of CAM were omitted for clarity.
